Pathway: lipopolysaccharide biosynthesis
Organism: Brucella anthropi (strain ATCC 49188 / DSM 6882 / CCUG 24695 / JCM 21032 / LMG 3331 / NBRC 15819 / NCTC 12168 / Alc 37) (Ochrobactrum anthropi)

Class: Bacterial outer membrane biogenesis

Member: 2-dehydro-3-deoxyphosphooctonate aldolase, gene kdsA (Oant_2055), UniProt A6X0L7, EC 2.5.1.55
  D-arabinose 5-phosphate + phosphoenolpyruvate + H2O = 3-deoxy-alpha-D-manno-2-octulosonate-8-phosphate + phosphate [RHEA:14053]
  Location: Cytoplasm
  Evidence for the pathway: by sequence model
Member: 3-deoxy-manno-octulosonate cytidylyltransferase, gene kdsB (Oant_0017), UniProt A6WUU4, EC 2.7.7.38
  3-deoxy-alpha-D-manno-oct-2-ulosonate + CTP = CMP-3-deoxy-beta-D-manno-octulosonate + diphosphate [RHEA:23448]
  Location: Cytoplasm
  Evidence for the pathway: by sequence model
